A drug

Properties
  Formula: C15H13N3O2S
  Exact mass: 299.0728
  Mol weight: 299.35

Efficacy
  Anthelmintic

This drug is Fenbendazole (USP/INN).
KEGG drug D04140
Also called: Panacur [veterinary] (TN)

Classification
  Anatomical Therapeutic Chemical (ATC) classification > P ANTIPARASITIC PRODUCTS, INSECTICIDES AND REPELLENTS > P02 ANTHELMINTICS > P02C ANTINEMATODAL AGENTS > P02CA Benzimidazole derivatives > P02CA06 Fenbendazole
  Antimicrobials > Antiparasitics > Antinematodal agents > Benzimidazole derivatives

Comment
  Benzimidazole derivative
  veterinary medicine
  Same as: C21876
  ATC code: P02CA06

Cross-references
  CAS: 43210-67-9
  PubChem: 47206087
  ChEBI: 77092
  LigandBox: D04140
  NIKKAJI: J15.833J
